Relations of Homo sapiens GCNT3 in Recon X, through Pathway Commons
Pathway Commons derived these pairs by rule from the database's reactions. Any PMIDs belong to those reactions, and may not test the pair.

GCNT3 catalyses a step that follows the step catalysed by C1GALT1 [PMID 9915862, 10753916, 11677243]; SLC35D2 [PMID 1329093, 9915862, 9988682, 10393322, 10753916, 15082721 and 2 more].
GCNT3 catalyses a step that precedes the step catalysed by A4GNT [PMID 9915862, 10430883, 10753916]; B4GALT1 [PMID 1903938, 3094506, 3144273, 9405390, 9435216, 9915862 and 3 more]; B4GALT5 [PMID 1903938, 3094506, 3144273, 9405390, 9435216, 9915862 and 2 more]; ENTPD4 [PMID 9556635, 9915862, 10393803, 10753916, 10858452]; ST3GAL1 [PMID 7901202, 8027041, 8288606, 8920913, 9915862, 10504389 and 1 more]; ST3GAL2 [PMID 7901202, 8027041, 8288606, 8920913, 9915862, 10504389 and 1 more].
GCNT3 controls consumption of N-acetyl-beta-D-glucosaminyl-(1->3)-N-acetyl-D-galactosaminyl group [PMID 9915862]; UDP-N-acetyl-alpha-D-glucosamine(2-) [PMID 1329093, 9915862, 9988682, 10753916, 35508452]; beta-D-galactosyl-(1->3)-N-acetyl-D-galactosaminyl group [PMID 9915862, 10753916].
GCNT3 controls production of N-acetyl-beta-D-glucosaminyl-1,6-(N-acetyl-beta-D-glucosaminyl-1,3)-N-acetyl-D-galactosaminyl group [PMID 9915862]; UDP(3-) [PMID 1329093, 9915862, 9988682, 10753916, 35508452]; beta-D-galactosyl-1,3-(N-acetyl-beta-D-glucosaminyl-1,6)-N-acetyl-D-galactosaminyl group [PMID 9915862, 10753916].